Pathway figure: Biosynthetic pathways of anandamide
Paper: Anandamide and its metabolites: what are their roles in the kidney?. Joseph K. Ritter, et al. Front Biosci (Schol Ed). 2016 Jun 1;8:264-277. PMC6267779, F1
Automatic matches of the figure's words to Homo sapiens gene names (unchecked): ENPP2, PLA2G1B, PLA2G2A, PLA2G6, PLA2G3, PLA2G5, PLA2G7, PLA2G10, PLA2G12A, PLA2G12B, PLA2G2C, PLA2G2D, PLA2G2E, PLA2G2F, PLA2G4A, PLA2G4C, PLA2G4D, NAPEPLD, ABHD4, ALDH7A1, PDE2A, PDE9A, PDE10A, PDE11A, PDE1A, PDE1B, PDE1C, PDE3A, PDE3B, PDE4A, PDE4B, PDE4C, PDE4D, PDE6A, PDE6B, PDE6C, PDE7A, PDE7B, PDE8A, PDE8B, HSPG2, PLCE1, PLCZ1, PLCB1, PLCB2, PLCB3, PLCB4, PLCD1, PLCD3, PLCD4, PLCG1, PLCG2, PTPN22

Caption: Biosynthetic pathways of anandamide. Anandamide (AEA) can be generated from N-arachidonoyl-phosphatidylethanolamine (NAPE) by 1) release of Lyso-NAPE via phospholipase A2 (PLA2) followed by cleavage by Lyso-phospholipase D (Lyso-PLD), 2) by NAPE-PLD, 3) by ABHD4-catalyzed formation of glycerophospho-AEA followed by phosphodiesterase (PDE), or 4) by release of phospho-AEA by phospholipase C followed by dephosphorylation by PTPN22. The pathway required for synthesis of AEA in the kidney is unknown.
